Organism: Homo sapiens
Source: HGNC, mainclass

Members (11):
1. CNOT1, CTIF, CWC22, EIF4G1, EIF4G2, EIF4G3, MIF4GD, NCBP1, NOM1, PAIP1, UPF2

Category: MIF4G domain containing proteins